MNXR149997: reaction in the MetaNetX namespace

Reaction: dihydrophaseic acid (MNXM1371865) = phaseic acid (MNXM1371948)
Not balanced or not checked.
Compounds:
- dihydrophaseic acid (MNXM1371865; chebi:23757), C15H22O5, charge 0, SMILES CC(=C/C(=O)O)/C=C/[C@]1(O)[C@@]2(C)CO[C@]1(C)C[C@@H](O)C2
- phaseic acid (MNXM1371948; chebi:28205), C15H20O5, charge 0, SMILES CC(=C/C(=O)O)/C=C/[C@]1(O)[C@@]2(C)CO[C@]1(C)CC(=O)C2

The same reaction in each source database:
- KEGG R07577: Phaseic acid <=> Dihydrophaseic acid
